Probable phosphatidylethanolamine transferase Mcr-1 (gene MCR1, UniProt A0A0R6L508, HMDBP14056); also called Polymyxin resistance protein MCR-1

Organism: Escherichia coli
EC: 2.7.8.43
Specific function: Probably catalyzes the addition of a phosphoethanolamine moiety to lipid A. Phosphoethanolamine modification of lipid A gives polymyxin resistance (PubMed:26603172).Confers resistance to polymyxin-type antibiotics; expression of the Mcr-1 protein in E.coli increases colistin and polymyxin B minimal inhibitory concentration (MIC) from 0.5 mg/ml to 2.0 mg/ml. The pHNSHP45 plasmid can transfer efficiently (0.1 to 0.001) to other E.coli strains by conjugation and increases polymxin MIC by 8- to 16-fold; it may not require selective pressure to be maintained in the cell. When transformed into K.pneumoniae or P.aeruginosa it also increases polymxin MIC 8- to 16-fold. In a murine (BALB/c mice) thigh infection study using an mcr1-encoding plasmid isolated from a human patient, the plasmid confers in vivo protection against colistin (PubMed:26603172).
Domains: Sulfatase (PF00884), DUF1705 (PF08019)

Associated metabolites
Polymyxin

Gene Ontology
Biological process: response to antibiotic
Cellular component: integral to membrane; plasma membrane
Molecular function: transferase activity, transferring phosphorus-containing groups; sulfuric ester hydrolase activity

References
PMID 26603172